# gallate:oxygen 3,4-oxidoreductase (decyclizing)
KEGG reaction R03549

[Equation]
Gallate + Oxygen <=> 2-Pyrone-4,6-dicarboxylate + H2O

[Compounds]
H2O (C00001, H2O)
Oxygen (C00007, O2)
Gallate (C01424, C7H6O5)
2-Pyrone-4,6-dicarboxylate (C03671, C7H4O6)

[Substrate-product pairs]
Gallate / 2-Pyrone-4,6-dicarboxylate (RC00953)

[Enzymes]
1.99.2.4 Transferred to (EC 1.13.11.3)

[Orthologs]
protocatechuate 3,4-dioxygenase, alpha subunit (pcaG, K00448)
protocatechuate 3,4-dioxygenase, beta subunit (pcaH, K00449)
